Organism: Homo sapiens
Source: PhosphoSitePlus regulatory sites

Modified sites with a known effect (1):
- S34 phosphorylation: CRHGDRCsRLHNKPT | domain zf-CCCH | function: phosphorylation | process: carcinogenesis, inhibited; RNA splicing, altered; cell differentiation, induced; transcription, inhibited; signaling pathway regulation | note: inhibits phosphorylation of p38, ERK, IRAK1, IKK and p65, regulates innate immune signaling and NF-kB signaling | PMID 31011167

Protein: U2AF1 (U2 small nuclear RNA auxiliary factor 1)
Protein type: RNA processing; RNA splicing; RNA-binding; Spliceosome
UniProt: Q01081
